Pathway figure: Comparing the free energy required to dissociate pyrrole from TiII to the transition-state barrier for azobenzene binding to the Ti–pyrrole complex
Paper: Mechanism of Ti-Catalyzed Oxidative Nitrene Transfer in [2 + 2 + 1] Pyrrole Synthesis from Alkynes and Azobenzene. Zachary W. Davis-Gilbert, et al. J Am Chem Soc. 2018 Jun 13;140(23):7267-7281. PMC6508086, F6

Caption: Comparing the free energy required to dissociate pyrrole from TiII to the transition-state barrier for azobenzene binding to the Ti–pyrrole complex. Direct pyrrole dissociation from TiII in IM6 is the lower energy pathway.
